Pathway figure: Ubiquitin Signaling in the NFKB Pathway
Paper: Ubiquitin Signaling in the NF-κB Pathway. Zhijian J. Chen. Nat Cell Biol. ;7(8):758-765. PMC1551980, F3
Possible Homo sapiens genes, matched automatically to the figure's text: CYLD, MYD88, TAB2, TRAF6

Caption: Stimulation of IL-1R or TLR leads to the recruitment of MyD88, IRAK and TRAF6 to the receptor complex. This may facilitate TRAF6 oligomerization and activate its ubiquitin ligase activity, leading to K63-linked polyubiquitination of targets including Nemo (not shown) and TRAF6 itself. This polyubiquitination reaction requires E1 and Ubc13/Uev1A, and can be reversed by deubiquitination enzymes such as CYLD and A20. Ubiquitinated TRAF6 is recruited to the TAK1/TAB2 complex through binding of K63-linked polyubiquitin chains to the NZF domain of TAB2 as well as by the direct interaction between TRAF6 and TAB2. This binding may facilitate the dimerization or oligomerization of the TAK1/TAB2 complex, promoting its autophosphorylation and TAK1 activation. TAK1 then phosphorylates IKKβ, resulting in its activation.
